entinostat (part 11 of 13)
Homo sapiens, Comparative Toxicogenomics Database, MeSH C118739

- [NOG protein co-treated with entinostat co-treated with dorsomorphin co-treated with 4-(5-benzo(1,3)dioxol-5-yl-4-pyridin-2-yl-1H-imidazol-2-yl)benzamide] results in increased expression of PCDH20 mRNA (PMID 27188386)
- [NOG protein co-treated with entinostat co-treated with dorsomorphin co-treated with 4-(5-benzo(1,3)dioxol-5-yl-4-pyridin-2-yl-1H-imidazol-2-yl)benzamide] results in increased expression of PCDH8 mRNA (PMID 27188386)
- [NOG protein co-treated with entinostat co-treated with dorsomorphin co-treated with 4-(5-benzo(1,3)dioxol-5-yl-4-pyridin-2-yl-1H-imidazol-2-yl)benzamide] results in increased expression of PCOLCE mRNA (PMID 27188386)
- [NOG protein co-treated with entinostat co-treated with dorsomorphin co-treated with 4-(5-benzo(1,3)dioxol-5-yl-4-pyridin-2-yl-1H-imidazol-2-yl)benzamide] results in increased expression of PDE3A mRNA (PMID 27188386)
- [NOG protein co-treated with entinostat co-treated with dorsomorphin co-treated with 4-(5-benzo(1,3)dioxol-5-yl-4-pyridin-2-yl-1H-imidazol-2-yl)benzamide] results in increased expression of PDE4A mRNA (PMID 27188386)
- [NOG protein co-treated with entinostat co-treated with dorsomorphin co-treated with 4-(5-benzo(1,3)dioxol-5-yl-4-pyridin-2-yl-1H-imidazol-2-yl)benzamide] results in increased expression of PDE8A mRNA (PMID 27188386)
- [NOG protein co-treated with entinostat co-treated with dorsomorphin co-treated with 4-(5-benzo(1,3)dioxol-5-yl-4-pyridin-2-yl-1H-imidazol-2-yl)benzamide] results in increased expression of PDGFA mRNA (PMID 27188386)
- [NOG protein co-treated with entinostat co-treated with dorsomorphin co-treated with 4-(5-benzo(1,3)dioxol-5-yl-4-pyridin-2-yl-1H-imidazol-2-yl)benzamide] results in increased expression of PDIA5 mRNA (PMID 27188386)
- [NOG protein co-treated with entinostat co-treated with dorsomorphin co-treated with 4-(5-benzo(1,3)dioxol-5-yl-4-pyridin-2-yl-1H-imidazol-2-yl)benzamide] results in increased expression of PDLIM1 mRNA (PMID 27188386)
- [NOG protein co-treated with entinostat co-treated with dorsomorphin co-treated with 4-(5-benzo(1,3)dioxol-5-yl-4-pyridin-2-yl-1H-imidazol-2-yl)benzamide] results in increased expression of PDLIM3 mRNA (PMID 27188386)
- [NOG protein co-treated with entinostat co-treated with dorsomorphin co-treated with 4-(5-benzo(1,3)dioxol-5-yl-4-pyridin-2-yl-1H-imidazol-2-yl)benzamide] results in increased expression of PDPN mRNA (PMID 27188386)
- [NOG protein co-treated with entinostat co-treated with dorsomorphin co-treated with 4-(5-benzo(1,3)dioxol-5-yl-4-pyridin-2-yl-1H-imidazol-2-yl)benzamide] results in increased expression of PDYN mRNA (PMID 27188386)
- [NOG protein co-treated with entinostat co-treated with dorsomorphin co-treated with 4-(5-benzo(1,3)dioxol-5-yl-4-pyridin-2-yl-1H-imidazol-2-yl)benzamide] results in increased expression of PELO mRNA (PMID 27188386)
- [NOG protein co-treated with entinostat co-treated with dorsomorphin co-treated with 4-(5-benzo(1,3)dioxol-5-yl-4-pyridin-2-yl-1H-imidazol-2-yl)benzamide] results in increased expression of PER1 mRNA (PMID 27188386)
- [NOG protein co-treated with entinostat co-treated with dorsomorphin co-treated with 4-(5-benzo(1,3)dioxol-5-yl-4-pyridin-2-yl-1H-imidazol-2-yl)benzamide] results in increased expression of PFKP mRNA (PMID 27188386)
- [NOG protein co-treated with entinostat co-treated with dorsomorphin co-treated with 4-(5-benzo(1,3)dioxol-5-yl-4-pyridin-2-yl-1H-imidazol-2-yl)benzamide] results in increased expression of PGCKA1 mRNA (PMID 27188386)
- [NOG protein co-treated with entinostat co-treated with dorsomorphin co-treated with 4-(5-benzo(1,3)dioxol-5-yl-4-pyridin-2-yl-1H-imidazol-2-yl)benzamide] results in increased expression of PGF mRNA (PMID 27188386)
- [NOG protein co-treated with entinostat co-treated with dorsomorphin co-treated with 4-(5-benzo(1,3)dioxol-5-yl-4-pyridin-2-yl-1H-imidazol-2-yl)benzamide] results in increased expression of PGM1 mRNA (PMID 27188386)
- [NOG protein co-treated with entinostat co-treated with dorsomorphin co-treated with 4-(5-benzo(1,3)dioxol-5-yl-4-pyridin-2-yl-1H-imidazol-2-yl)benzamide] results in increased expression of PHC1 mRNA (PMID 27188386)
- [NOG protein co-treated with entinostat co-treated with dorsomorphin co-treated with 4-(5-benzo(1,3)dioxol-5-yl-4-pyridin-2-yl-1H-imidazol-2-yl)benzamide] results in increased expression of PHLDA1 mRNA (PMID 27188386)
- [NOG protein co-treated with entinostat co-treated with dorsomorphin co-treated with 4-(5-benzo(1,3)dioxol-5-yl-4-pyridin-2-yl-1H-imidazol-2-yl)benzamide] results in increased expression of PHLDA2 mRNA (PMID 27188386)
- [NOG protein co-treated with entinostat co-treated with dorsomorphin co-treated with 4-(5-benzo(1,3)dioxol-5-yl-4-pyridin-2-yl-1H-imidazol-2-yl)benzamide] results in increased expression of PID1 mRNA (PMID 27188386)
- [NOG protein co-treated with entinostat co-treated with dorsomorphin co-treated with 4-(5-benzo(1,3)dioxol-5-yl-4-pyridin-2-yl-1H-imidazol-2-yl)benzamide] results in increased expression of PIK3CB mRNA (PMID 27188386)
- [NOG protein co-treated with entinostat co-treated with dorsomorphin co-treated with 4-(5-benzo(1,3)dioxol-5-yl-4-pyridin-2-yl-1H-imidazol-2-yl)benzamide] results in increased expression of PIM1 mRNA (PMID 27188386)
- [NOG protein co-treated with entinostat co-treated with dorsomorphin co-treated with 4-(5-benzo(1,3)dioxol-5-yl-4-pyridin-2-yl-1H-imidazol-2-yl)benzamide] results in increased expression of PIM2 mRNA (PMID 27188386)
- [NOG protein co-treated with entinostat co-treated with dorsomorphin co-treated with 4-(5-benzo(1,3)dioxol-5-yl-4-pyridin-2-yl-1H-imidazol-2-yl)benzamide] results in increased expression of PIPOX mRNA (PMID 27188386)
- [NOG protein co-treated with entinostat co-treated with dorsomorphin co-treated with 4-(5-benzo(1,3)dioxol-5-yl-4-pyridin-2-yl-1H-imidazol-2-yl)benzamide] results in increased expression of PKDCC mRNA (PMID 27188386)
- [NOG protein co-treated with entinostat co-treated with dorsomorphin co-treated with 4-(5-benzo(1,3)dioxol-5-yl-4-pyridin-2-yl-1H-imidazol-2-yl)benzamide] results in increased expression of PLA2G12A mRNA (PMID 27188386)
- [NOG protein co-treated with entinostat co-treated with dorsomorphin co-treated with 4-(5-benzo(1,3)dioxol-5-yl-4-pyridin-2-yl-1H-imidazol-2-yl)benzamide] results in increased expression of PLA2G2A mRNA (PMID 27188386)
- [NOG protein co-treated with entinostat co-treated with dorsomorphin co-treated with 4-(5-benzo(1,3)dioxol-5-yl-4-pyridin-2-yl-1H-imidazol-2-yl)benzamide] results in increased expression of PLA2G3 mRNA (PMID 27188386)
- [NOG protein co-treated with entinostat co-treated with dorsomorphin co-treated with 4-(5-benzo(1,3)dioxol-5-yl-4-pyridin-2-yl-1H-imidazol-2-yl)benzamide] results in increased expression of PLA2G4A mRNA (PMID 27188386)
- [NOG protein co-treated with entinostat co-treated with dorsomorphin co-treated with 4-(5-benzo(1,3)dioxol-5-yl-4-pyridin-2-yl-1H-imidazol-2-yl)benzamide] results in increased expression of PLA2G7 mRNA (PMID 27188386)
- [NOG protein co-treated with entinostat co-treated with dorsomorphin co-treated with 4-(5-benzo(1,3)dioxol-5-yl-4-pyridin-2-yl-1H-imidazol-2-yl)benzamide] results in increased expression of PLAAT3 mRNA (PMID 27188386)
- [NOG protein co-treated with entinostat co-treated with dorsomorphin co-treated with 4-(5-benzo(1,3)dioxol-5-yl-4-pyridin-2-yl-1H-imidazol-2-yl)benzamide] results in increased expression of PLAAT5 mRNA (PMID 27188386)
- [NOG protein co-treated with entinostat co-treated with dorsomorphin co-treated with 4-(5-benzo(1,3)dioxol-5-yl-4-pyridin-2-yl-1H-imidazol-2-yl)benzamide] results in increased expression of PLAC1 mRNA (PMID 27188386)
- [NOG protein co-treated with entinostat co-treated with dorsomorphin co-treated with 4-(5-benzo(1,3)dioxol-5-yl-4-pyridin-2-yl-1H-imidazol-2-yl)benzamide] results in increased expression of PLBD1 mRNA (PMID 27188386)
- [NOG protein co-treated with entinostat co-treated with dorsomorphin co-treated with 4-(5-benzo(1,3)dioxol-5-yl-4-pyridin-2-yl-1H-imidazol-2-yl)benzamide] results in increased expression of PLEKHA2 mRNA (PMID 27188386)
- [NOG protein co-treated with entinostat co-treated with dorsomorphin co-treated with 4-(5-benzo(1,3)dioxol-5-yl-4-pyridin-2-yl-1H-imidazol-2-yl)benzamide] results in increased expression of PLOD2 mRNA (PMID 27188386)
- [NOG protein co-treated with entinostat co-treated with dorsomorphin co-treated with 4-(5-benzo(1,3)dioxol-5-yl-4-pyridin-2-yl-1H-imidazol-2-yl)benzamide] results in increased expression of PLP2 mRNA (PMID 27188386)
- [NOG protein co-treated with entinostat co-treated with dorsomorphin co-treated with 4-(5-benzo(1,3)dioxol-5-yl-4-pyridin-2-yl-1H-imidazol-2-yl)benzamide] results in increased expression of PLPP2 mRNA (PMID 27188386)
- [NOG protein co-treated with entinostat co-treated with dorsomorphin co-treated with 4-(5-benzo(1,3)dioxol-5-yl-4-pyridin-2-yl-1H-imidazol-2-yl)benzamide] results in increased expression of PLPPR5 mRNA (PMID 27188386)
- [NOG protein co-treated with entinostat co-treated with dorsomorphin co-treated with 4-(5-benzo(1,3)dioxol-5-yl-4-pyridin-2-yl-1H-imidazol-2-yl)benzamide] results in increased expression of PLS1 mRNA (PMID 27188386)
- [NOG protein co-treated with entinostat co-treated with dorsomorphin co-treated with 4-(5-benzo(1,3)dioxol-5-yl-4-pyridin-2-yl-1H-imidazol-2-yl)benzamide] results in increased expression of PLS3 mRNA (PMID 27188386)
- [NOG protein co-treated with entinostat co-treated with dorsomorphin co-treated with 4-(5-benzo(1,3)dioxol-5-yl-4-pyridin-2-yl-1H-imidazol-2-yl)benzamide] results in increased expression of PLSCR1 mRNA (PMID 27188386)
- [NOG protein co-treated with entinostat co-treated with dorsomorphin co-treated with 4-(5-benzo(1,3)dioxol-5-yl-4-pyridin-2-yl-1H-imidazol-2-yl)benzamide] results in increased expression of PLTP mRNA (PMID 27188386)
- [NOG protein co-treated with entinostat co-treated with dorsomorphin co-treated with 4-(5-benzo(1,3)dioxol-5-yl-4-pyridin-2-yl-1H-imidazol-2-yl)benzamide] results in increased expression of PLXDC1 mRNA (PMID 27188386)
- [NOG protein co-treated with entinostat co-treated with dorsomorphin co-treated with 4-(5-benzo(1,3)dioxol-5-yl-4-pyridin-2-yl-1H-imidazol-2-yl)benzamide] results in increased expression of PMAIP1 mRNA (PMID 27188386)
- [NOG protein co-treated with entinostat co-treated with dorsomorphin co-treated with 4-(5-benzo(1,3)dioxol-5-yl-4-pyridin-2-yl-1H-imidazol-2-yl)benzamide] results in increased expression of PMEPA1 mRNA (PMID 27188386)
- [NOG protein co-treated with entinostat co-treated with dorsomorphin co-treated with 4-(5-benzo(1,3)dioxol-5-yl-4-pyridin-2-yl-1H-imidazol-2-yl)benzamide] results in increased expression of PMM2 mRNA (PMID 27188386)
- [NOG protein co-treated with entinostat co-treated with dorsomorphin co-treated with 4-(5-benzo(1,3)dioxol-5-yl-4-pyridin-2-yl-1H-imidazol-2-yl)benzamide] results in increased expression of PNPLA3 mRNA (PMID 27188386)
- [NOG protein co-treated with entinostat co-treated with dorsomorphin co-treated with 4-(5-benzo(1,3)dioxol-5-yl-4-pyridin-2-yl-1H-imidazol-2-yl)benzamide] results in increased expression of PODXL mRNA (PMID 27188386)
- [NOG protein co-treated with entinostat co-treated with dorsomorphin co-treated with 4-(5-benzo(1,3)dioxol-5-yl-4-pyridin-2-yl-1H-imidazol-2-yl)benzamide] results in increased expression of POLR3G mRNA (PMID 27188386)
- [NOG protein co-treated with entinostat co-treated with dorsomorphin co-treated with 4-(5-benzo(1,3)dioxol-5-yl-4-pyridin-2-yl-1H-imidazol-2-yl)benzamide] results in increased expression of POSTN mRNA (PMID 27188386)
- [NOG protein co-treated with entinostat co-treated with dorsomorphin co-treated with 4-(5-benzo(1,3)dioxol-5-yl-4-pyridin-2-yl-1H-imidazol-2-yl)benzamide] results in increased expression of POU2F3 mRNA (PMID 27188386)
- [NOG protein co-treated with entinostat co-treated with dorsomorphin co-treated with 4-(5-benzo(1,3)dioxol-5-yl-4-pyridin-2-yl-1H-imidazol-2-yl)benzamide] results in increased expression of POU5F1B mRNA (PMID 27188386)
- [NOG protein co-treated with entinostat co-treated with dorsomorphin co-treated with 4-(5-benzo(1,3)dioxol-5-yl-4-pyridin-2-yl-1H-imidazol-2-yl)benzamide] results in increased expression of POU5F1P3 mRNA (PMID 27188386)
- [NOG protein co-treated with entinostat co-treated with dorsomorphin co-treated with 4-(5-benzo(1,3)dioxol-5-yl-4-pyridin-2-yl-1H-imidazol-2-yl)benzamide] results in increased expression of POU5F1P4 mRNA (PMID 27188386)
- [NOG protein co-treated with entinostat co-treated with dorsomorphin co-treated with 4-(5-benzo(1,3)dioxol-5-yl-4-pyridin-2-yl-1H-imidazol-2-yl)benzamide] results in increased expression of PPAP2A mRNA (PMID 27188386)
- [NOG protein co-treated with entinostat co-treated with dorsomorphin co-treated with 4-(5-benzo(1,3)dioxol-5-yl-4-pyridin-2-yl-1H-imidazol-2-yl)benzamide] results in increased expression of PPARA mRNA (PMID 27188386)
- [NOG protein co-treated with entinostat co-treated with dorsomorphin co-treated with 4-(5-benzo(1,3)dioxol-5-yl-4-pyridin-2-yl-1H-imidazol-2-yl)benzamide] results in increased expression of PPARGC1B mRNA (PMID 27188386)
- [NOG protein co-treated with entinostat co-treated with dorsomorphin co-treated with 4-(5-benzo(1,3)dioxol-5-yl-4-pyridin-2-yl-1H-imidazol-2-yl)benzamide] results in increased expression of PPIC mRNA (PMID 27188386)
- [NOG protein co-treated with entinostat co-treated with dorsomorphin co-treated with 4-(5-benzo(1,3)dioxol-5-yl-4-pyridin-2-yl-1H-imidazol-2-yl)benzamide] results in increased expression of PPL mRNA (PMID 27188386)
- [NOG protein co-treated with entinostat co-treated with dorsomorphin co-treated with 4-(5-benzo(1,3)dioxol-5-yl-4-pyridin-2-yl-1H-imidazol-2-yl)benzamide] results in increased expression of PPM1H mRNA (PMID 27188386)
- [NOG protein co-treated with entinostat co-treated with dorsomorphin co-treated with 4-(5-benzo(1,3)dioxol-5-yl-4-pyridin-2-yl-1H-imidazol-2-yl)benzamide] results in increased expression of PPM1J mRNA (PMID 27188386)
- [NOG protein co-treated with entinostat co-treated with dorsomorphin co-treated with 4-(5-benzo(1,3)dioxol-5-yl-4-pyridin-2-yl-1H-imidazol-2-yl)benzamide] results in increased expression of PPM1K mRNA (PMID 27188386)
- [NOG protein co-treated with entinostat co-treated with dorsomorphin co-treated with 4-(5-benzo(1,3)dioxol-5-yl-4-pyridin-2-yl-1H-imidazol-2-yl)benzamide] results in increased expression of PPP1R14A mRNA (PMID 27188386)
- [NOG protein co-treated with entinostat co-treated with dorsomorphin co-treated with 4-(5-benzo(1,3)dioxol-5-yl-4-pyridin-2-yl-1H-imidazol-2-yl)benzamide] results in increased expression of PPP1R1A mRNA (PMID 27188386)
- [NOG protein co-treated with entinostat co-treated with dorsomorphin co-treated with 4-(5-benzo(1,3)dioxol-5-yl-4-pyridin-2-yl-1H-imidazol-2-yl)benzamide] results in increased expression of PPP1R1B mRNA (PMID 27188386)
- [NOG protein co-treated with entinostat co-treated with dorsomorphin co-treated with 4-(5-benzo(1,3)dioxol-5-yl-4-pyridin-2-yl-1H-imidazol-2-yl)benzamide] results in increased expression of PPP1R3B mRNA (PMID 27188386)
- [NOG protein co-treated with entinostat co-treated with dorsomorphin co-treated with 4-(5-benzo(1,3)dioxol-5-yl-4-pyridin-2-yl-1H-imidazol-2-yl)benzamide] results in increased expression of PPP1R3D mRNA (PMID 27188386)
- [NOG protein co-treated with entinostat co-treated with dorsomorphin co-treated with 4-(5-benzo(1,3)dioxol-5-yl-4-pyridin-2-yl-1H-imidazol-2-yl)benzamide] results in increased expression of PPP2R2C mRNA (PMID 27188386)
- [NOG protein co-treated with entinostat co-treated with dorsomorphin co-treated with 4-(5-benzo(1,3)dioxol-5-yl-4-pyridin-2-yl-1H-imidazol-2-yl)benzamide] results in increased expression of PRDM14 mRNA (PMID 27188386)
- [NOG protein co-treated with entinostat co-treated with dorsomorphin co-treated with 4-(5-benzo(1,3)dioxol-5-yl-4-pyridin-2-yl-1H-imidazol-2-yl)benzamide] results in increased expression of PRKAG2-AS1 mRNA (PMID 27188386)
- [NOG protein co-treated with entinostat co-treated with dorsomorphin co-treated with 4-(5-benzo(1,3)dioxol-5-yl-4-pyridin-2-yl-1H-imidazol-2-yl)benzamide] results in increased expression of PRKCA mRNA (PMID 27188386)
- [NOG protein co-treated with entinostat co-treated with dorsomorphin co-treated with 4-(5-benzo(1,3)dioxol-5-yl-4-pyridin-2-yl-1H-imidazol-2-yl)benzamide] results in increased expression of PRKCB mRNA (PMID 27188386)
- [NOG protein co-treated with entinostat co-treated with dorsomorphin co-treated with 4-(5-benzo(1,3)dioxol-5-yl-4-pyridin-2-yl-1H-imidazol-2-yl)benzamide] results in increased expression of PRKCH mRNA (PMID 27188386)
- [NOG protein co-treated with entinostat co-treated with dorsomorphin co-treated with 4-(5-benzo(1,3)dioxol-5-yl-4-pyridin-2-yl-1H-imidazol-2-yl)benzamide] results in increased expression of PRNP mRNA (PMID 27188386)
- [NOG protein co-treated with entinostat co-treated with dorsomorphin co-treated with 4-(5-benzo(1,3)dioxol-5-yl-4-pyridin-2-yl-1H-imidazol-2-yl)benzamide] results in increased expression of PROCR mRNA (PMID 27188386)
- [NOG protein co-treated with entinostat co-treated with dorsomorphin co-treated with 4-(5-benzo(1,3)dioxol-5-yl-4-pyridin-2-yl-1H-imidazol-2-yl)benzamide] results in increased expression of PRODH mRNA (PMID 27188386)
- [NOG protein co-treated with entinostat co-treated with dorsomorphin co-treated with 4-(5-benzo(1,3)dioxol-5-yl-4-pyridin-2-yl-1H-imidazol-2-yl)benzamide] results in increased expression of PROSER2 mRNA (PMID 27188386)
- [NOG protein co-treated with entinostat co-treated with dorsomorphin co-treated with 4-(5-benzo(1,3)dioxol-5-yl-4-pyridin-2-yl-1H-imidazol-2-yl)benzamide] results in increased expression of PRR15 mRNA (PMID 27188386)
- [NOG protein co-treated with entinostat co-treated with dorsomorphin co-treated with 4-(5-benzo(1,3)dioxol-5-yl-4-pyridin-2-yl-1H-imidazol-2-yl)benzamide] results in increased expression of PRR16 mRNA (PMID 27188386)
- [NOG protein co-treated with entinostat co-treated with dorsomorphin co-treated with 4-(5-benzo(1,3)dioxol-5-yl-4-pyridin-2-yl-1H-imidazol-2-yl)benzamide] results in increased expression of PRRG1 mRNA (PMID 27188386)
- [NOG protein co-treated with entinostat co-treated with dorsomorphin co-treated with 4-(5-benzo(1,3)dioxol-5-yl-4-pyridin-2-yl-1H-imidazol-2-yl)benzamide] results in increased expression of PRRG4 mRNA (PMID 27188386)
- [NOG protein co-treated with entinostat co-treated with dorsomorphin co-treated with 4-(5-benzo(1,3)dioxol-5-yl-4-pyridin-2-yl-1H-imidazol-2-yl)benzamide] results in increased expression of PRRX1 mRNA (PMID 27188386)
- [NOG protein co-treated with entinostat co-treated with dorsomorphin co-treated with 4-(5-benzo(1,3)dioxol-5-yl-4-pyridin-2-yl-1H-imidazol-2-yl)benzamide] results in increased expression of PRSS12 mRNA (PMID 27188386)
- [NOG protein co-treated with entinostat co-treated with dorsomorphin co-treated with 4-(5-benzo(1,3)dioxol-5-yl-4-pyridin-2-yl-1H-imidazol-2-yl)benzamide] results in increased expression of PRSS8 mRNA (PMID 27188386)
- [NOG protein co-treated with entinostat co-treated with dorsomorphin co-treated with 4-(5-benzo(1,3)dioxol-5-yl-4-pyridin-2-yl-1H-imidazol-2-yl)benzamide] results in increased expression of PTCHD1 mRNA (PMID 27188386)
- [NOG protein co-treated with entinostat co-treated with dorsomorphin co-treated with 4-(5-benzo(1,3)dioxol-5-yl-4-pyridin-2-yl-1H-imidazol-2-yl)benzamide] results in increased expression of PXDC1 mRNA (PMID 27188386)
- [NOG protein co-treated with entinostat co-treated with dorsomorphin co-treated with 4-(5-benzo(1,3)dioxol-5-yl-4-pyridin-2-yl-1H-imidazol-2-yl)benzamide] results in increased expression of PYCARD mRNA (PMID 27188386)
- [NOG protein co-treated with entinostat co-treated with dorsomorphin co-treated with 4-(5-benzo(1,3)dioxol-5-yl-4-pyridin-2-yl-1H-imidazol-2-yl)benzamide] results in increased expression of PYY mRNA (PMID 27188386)
- [NOG protein co-treated with entinostat co-treated with dorsomorphin co-treated with 4-(5-benzo(1,3)dioxol-5-yl-4-pyridin-2-yl-1H-imidazol-2-yl)benzamide] results in increased expression of RAB11FIP4 mRNA (PMID 27188386)
- [NOG protein co-treated with entinostat co-treated with dorsomorphin co-treated with 4-(5-benzo(1,3)dioxol-5-yl-4-pyridin-2-yl-1H-imidazol-2-yl)benzamide] results in increased expression of RAB17 mRNA (PMID 27188386)
- [NOG protein co-treated with entinostat co-treated with dorsomorphin co-treated with 4-(5-benzo(1,3)dioxol-5-yl-4-pyridin-2-yl-1H-imidazol-2-yl)benzamide] results in increased expression of RAB20 mRNA (PMID 27188386)
- [NOG protein co-treated with entinostat co-treated with dorsomorphin co-treated with 4-(5-benzo(1,3)dioxol-5-yl-4-pyridin-2-yl-1H-imidazol-2-yl)benzamide] results in increased expression of RAB29 mRNA (PMID 27188386)
- [NOG protein co-treated with entinostat co-treated with dorsomorphin co-treated with 4-(5-benzo(1,3)dioxol-5-yl-4-pyridin-2-yl-1H-imidazol-2-yl)benzamide] results in increased expression of RAB31 mRNA (PMID 27188386)
- [NOG protein co-treated with entinostat co-treated with dorsomorphin co-treated with 4-(5-benzo(1,3)dioxol-5-yl-4-pyridin-2-yl-1H-imidazol-2-yl)benzamide] results in increased expression of RAB3A mRNA (PMID 27188386)
- [NOG protein co-treated with entinostat co-treated with dorsomorphin co-treated with 4-(5-benzo(1,3)dioxol-5-yl-4-pyridin-2-yl-1H-imidazol-2-yl)benzamide] results in increased expression of RABGAP1L mRNA (PMID 27188386)
- [NOG protein co-treated with entinostat co-treated with dorsomorphin co-treated with 4-(5-benzo(1,3)dioxol-5-yl-4-pyridin-2-yl-1H-imidazol-2-yl)benzamide] results in increased expression of RAC2 mRNA (PMID 27188386)
- [NOG protein co-treated with entinostat co-treated with dorsomorphin co-treated with 4-(5-benzo(1,3)dioxol-5-yl-4-pyridin-2-yl-1H-imidazol-2-yl)benzamide] results in increased expression of RAP1GAP2 mRNA (PMID 27188386)
- [NOG protein co-treated with entinostat co-treated with dorsomorphin co-treated with 4-(5-benzo(1,3)dioxol-5-yl-4-pyridin-2-yl-1H-imidazol-2-yl)benzamide] results in increased expression of RARB mRNA (PMID 27188386)
- [NOG protein co-treated with entinostat co-treated with dorsomorphin co-treated with 4-(5-benzo(1,3)dioxol-5-yl-4-pyridin-2-yl-1H-imidazol-2-yl)benzamide] results in increased expression of RARRES2 mRNA (PMID 27188386)
- [NOG protein co-treated with entinostat co-treated with dorsomorphin co-treated with 4-(5-benzo(1,3)dioxol-5-yl-4-pyridin-2-yl-1H-imidazol-2-yl)benzamide] results in increased expression of RASEF mRNA (PMID 27188386)
- [NOG protein co-treated with entinostat co-treated with dorsomorphin co-treated with 4-(5-benzo(1,3)dioxol-5-yl-4-pyridin-2-yl-1H-imidazol-2-yl)benzamide] results in increased expression of RASGEF1A mRNA (PMID 27188386)
- [NOG protein co-treated with entinostat co-treated with dorsomorphin co-treated with 4-(5-benzo(1,3)dioxol-5-yl-4-pyridin-2-yl-1H-imidazol-2-yl)benzamide] results in increased expression of RASGRF2 mRNA (PMID 27188386)
- [NOG protein co-treated with entinostat co-treated with dorsomorphin co-treated with 4-(5-benzo(1,3)dioxol-5-yl-4-pyridin-2-yl-1H-imidazol-2-yl)benzamide] results in increased expression of RASGRP2 mRNA (PMID 27188386)
- [NOG protein co-treated with entinostat co-treated with dorsomorphin co-treated with 4-(5-benzo(1,3)dioxol-5-yl-4-pyridin-2-yl-1H-imidazol-2-yl)benzamide] results in increased expression of RASL11B mRNA (PMID 27188386)
- [NOG protein co-treated with entinostat co-treated with dorsomorphin co-treated with 4-(5-benzo(1,3)dioxol-5-yl-4-pyridin-2-yl-1H-imidazol-2-yl)benzamide] results in increased expression of RASL12 mRNA (PMID 27188386)
- [NOG protein co-treated with entinostat co-treated with dorsomorphin co-treated with 4-(5-benzo(1,3)dioxol-5-yl-4-pyridin-2-yl-1H-imidazol-2-yl)benzamide] results in increased expression of RASSF3 mRNA (PMID 27188386)
- [NOG protein co-treated with entinostat co-treated with dorsomorphin co-treated with 4-(5-benzo(1,3)dioxol-5-yl-4-pyridin-2-yl-1H-imidazol-2-yl)benzamide] results in increased expression of RASSF5 mRNA (PMID 27188386)
- [NOG protein co-treated with entinostat co-treated with dorsomorphin co-treated with 4-(5-benzo(1,3)dioxol-5-yl-4-pyridin-2-yl-1H-imidazol-2-yl)benzamide] results in increased expression of RBFOX3 mRNA (PMID 27188386)
- [NOG protein co-treated with entinostat co-treated with dorsomorphin co-treated with 4-(5-benzo(1,3)dioxol-5-yl-4-pyridin-2-yl-1H-imidazol-2-yl)benzamide] results in increased expression of RBM47 mRNA (PMID 27188386)
- [NOG protein co-treated with entinostat co-treated with dorsomorphin co-treated with 4-(5-benzo(1,3)dioxol-5-yl-4-pyridin-2-yl-1H-imidazol-2-yl)benzamide] results in increased expression of RBP7 mRNA (PMID 27188386)
- [NOG protein co-treated with entinostat co-treated with dorsomorphin co-treated with 4-(5-benzo(1,3)dioxol-5-yl-4-pyridin-2-yl-1H-imidazol-2-yl)benzamide] results in increased expression of RBPMS2 mRNA (PMID 27188386)
- [NOG protein co-treated with entinostat co-treated with dorsomorphin co-treated with 4-(5-benzo(1,3)dioxol-5-yl-4-pyridin-2-yl-1H-imidazol-2-yl)benzamide] results in increased expression of RBPMS mRNA (PMID 27188386)
- [NOG protein co-treated with entinostat co-treated with dorsomorphin co-treated with 4-(5-benzo(1,3)dioxol-5-yl-4-pyridin-2-yl-1H-imidazol-2-yl)benzamide] results in increased expression of RET mRNA (PMID 27188386)
- [NOG protein co-treated with entinostat co-treated with dorsomorphin co-treated with 4-(5-benzo(1,3)dioxol-5-yl-4-pyridin-2-yl-1H-imidazol-2-yl)benzamide] results in increased expression of RGL3 mRNA (PMID 27188386)
- [NOG protein co-treated with entinostat co-treated with dorsomorphin co-treated with 4-(5-benzo(1,3)dioxol-5-yl-4-pyridin-2-yl-1H-imidazol-2-yl)benzamide] results in increased expression of RGN mRNA (PMID 27188386)
- [NOG protein co-treated with entinostat co-treated with dorsomorphin co-treated with 4-(5-benzo(1,3)dioxol-5-yl-4-pyridin-2-yl-1H-imidazol-2-yl)benzamide] results in increased expression of RGS5 mRNA (PMID 27188386)
- [NOG protein co-treated with entinostat co-treated with dorsomorphin co-treated with 4-(5-benzo(1,3)dioxol-5-yl-4-pyridin-2-yl-1H-imidazol-2-yl)benzamide] results in increased expression of RHBDL3 mRNA (PMID 27188386)
- [NOG protein co-treated with entinostat co-treated with dorsomorphin co-treated with 4-(5-benzo(1,3)dioxol-5-yl-4-pyridin-2-yl-1H-imidazol-2-yl)benzamide] results in increased expression of RHOF mRNA (PMID 27188386)
- [NOG protein co-treated with entinostat co-treated with dorsomorphin co-treated with 4-(5-benzo(1,3)dioxol-5-yl-4-pyridin-2-yl-1H-imidazol-2-yl)benzamide] results in increased expression of RHOQ mRNA (PMID 27188386)
- [NOG protein co-treated with entinostat co-treated with dorsomorphin co-treated with 4-(5-benzo(1,3)dioxol-5-yl-4-pyridin-2-yl-1H-imidazol-2-yl)benzamide] results in increased expression of RHPN2 mRNA (PMID 27188386)
- [NOG protein co-treated with entinostat co-treated with dorsomorphin co-treated with 4-(5-benzo(1,3)dioxol-5-yl-4-pyridin-2-yl-1H-imidazol-2-yl)benzamide] results in increased expression of RIMS3 mRNA (PMID 27188386)
- [NOG protein co-treated with entinostat co-treated with dorsomorphin co-treated with 4-(5-benzo(1,3)dioxol-5-yl-4-pyridin-2-yl-1H-imidazol-2-yl)benzamide] results in increased expression of RIPK4 mRNA (PMID 27188386)
- [NOG protein co-treated with entinostat co-treated with dorsomorphin co-treated with 4-(5-benzo(1,3)dioxol-5-yl-4-pyridin-2-yl-1H-imidazol-2-yl)benzamide] results in increased expression of RIPOR2 mRNA (PMID 27188386)
- [NOG protein co-treated with entinostat co-treated with dorsomorphin co-treated with 4-(5-benzo(1,3)dioxol-5-yl-4-pyridin-2-yl-1H-imidazol-2-yl)benzamide] results in increased expression of RNF144B mRNA (PMID 27188386)
- [NOG protein co-treated with entinostat co-treated with dorsomorphin co-treated with 4-(5-benzo(1,3)dioxol-5-yl-4-pyridin-2-yl-1H-imidazol-2-yl)benzamide] results in increased expression of RNF150 mRNA (PMID 27188386)
- [NOG protein co-treated with entinostat co-treated with dorsomorphin co-treated with 4-(5-benzo(1,3)dioxol-5-yl-4-pyridin-2-yl-1H-imidazol-2-yl)benzamide] results in increased expression of RNF43 mRNA (PMID 27188386)
- [NOG protein co-treated with entinostat co-treated with dorsomorphin co-treated with 4-(5-benzo(1,3)dioxol-5-yl-4-pyridin-2-yl-1H-imidazol-2-yl)benzamide] results in increased expression of ROR1 mRNA (PMID 27188386)
